Increased, LDL uptake leads to Foam cell formation
Key event relationship 3443, AOP-Wiki
Upstream event: Increased, LDL uptake
Downstream event: Foam cell formation

Part of:
- Activation of reactive oxygen species leading the atherosclerosis (AOP 462)